Glycerophospholipid metabolism in Chelativorans sp. (strain BNC1)

Class: Membrane lipid metabolism

Member: Glycerol-3-phosphate dehydrogenase [NAD(P)+], gene gpsA (Meso_3204), UniProt Q11DE9, EC 1.1.1.94
  dihydroxyacetone phosphate + NADH + H(+) => sn-glycerol 3-phosphate + NAD(+) [RHEA:11092]
  dihydroxyacetone phosphate + NADPH + H(+) => sn-glycerol 3-phosphate + NADP(+) [RHEA:11096]
  Location: Cytoplasm
  Function: Catalyzes the reduction of the glycolytic intermediate dihydroxyacetone phosphate (DHAP) to sn-glycerol 3-phosphate (G3P), the key precursor for phospholipid synthesis.
  Evidence for the pathway: by sequence model
